TRNA modification in Thermotoga maritima (strain ATCC 43589 / DSM 3109 / JCM 10099 / NBRC 100826 / MSB8)

Class: tRNA modification

Member: tRNA-5-methyluridine(54) 2-sulfurtransferase, gene ttuA (TM_0197), UniProt Q9WY40, EC 2.8.1.-
  5-methyluridine(54) in tRNA + hydrogen sulfide + ATP = 5-methyl-2-thiouridine(54) in tRNA + AMP + diphosphate [RHEA:55188] PMID:28655838
  Cofactors: [4Fe-4S] cluster, Mg(2+)
  Function: Catalyzes the ATP-dependent 2-thiolation of 5-methyluridine residue at position 54 in the T loop of tRNAs, leading to 5-methyl-2-thiouridine (m(5)s(2)U or s(2)T) (PubMed:28655838). This modification allows thermal stabilization of tRNAs in thermophilic microorganisms, and is required for cell growth at high temperatures (By similarity). Can use free sulfide as sulfur source in vitro (PubMed:28655838).
  Evidence for the pathway: experimental (PMID:28655838)
